epimedokoreanin B
Homo sapiens, Comparative Toxicogenomics Database, MeSH C000632884

Epimedokoreanin B results in increased expression of protein:
- ATF4, ATF6, ERN1, HSPA5, SQSTM1 (PMID 36027945)

Epimedokoreanin B results in increased phosphorylation of protein:
- EIF2A, EIF2AK3, MAPK1, MAPK9 (PMID 36027945)

Epimedokoreanin B results in decreased expression of protein:
- PDCD6IP (PMID 36027945)

Interactions in context:
- Cycloheximide inhibits the reaction [epimedokoreanin B results in increased phosphorylation of EIF2A protein] (PMID 36027945)

Effects on cell and tissue processes:
- epimedokoreanin B results in increased autophagosome assembly, in Lung, A549 Cells (PMID 36027945)
- epimedokoreanin B results in decreased cell migration, in Lung, A549 Cells (PMID 36027945)
- epimedokoreanin B results in increased negative regulation of mitochondrial membrane potential, in Lung, A549 Cells (PMID 36027945)
- epimedokoreanin B results in decreased positive regulation of cell population proliferation, in Lung, A549 Cells (PMID 36027945)
- epimedokoreanin B results in increased positive regulation of cytosolic calcium ion concentration, in Lung, A549 Cells (PMID 36027945)
- [epimedokoreanin B results in decreased expression of PDCD6IP protein] which results in increased positive regulation of programmed cell death, in Lung, A549 Cells (PMID 36027945)
- epimedokoreanin B results in increased positive regulation of programmed cell death, in Lung, A549 Cells (PMID 36027945)
- epimedokoreanin B results in increased positive regulation of reactive oxygen species biosynthetic process, in Lung, A549 Cells (PMID 36027945)
